Organism: Homo sapiens
Source: OmniPath curated transcription factor targets

Targets, with the resources that list them (4):
- MDM2 (MDM2 proto-oncogene): CollecTRI, TRRUST; PMID 17234782
- KLK3 (kallikrein related peptidase 3): CollecTRI, TRRUST; PMID 21909421
- DDIT3 (DNA damage inducible transcript 3): CollecTRI, TRRUST; PMID 11162437
- AR (androgen receptor): CollecTRI, TRRUST; PMID 21909421

Transcription factor: FUS (FUS DNA/RNA binding protein)
